Organism: Homo sapiens

Receptors in cell-cell communication lists:
IL6R (Interleukin-6 receptor subunit alpha): listed by NicheNet v2

Ligand: LRTM2
Protein name: Leucine-rich repeat and transmembrane domain-containing protein 2